RHEA:47772: a guanosine in 21S rRNA + S-adenosyl-L-methionine = a 2'-O-methylguanosine in 21S rRNA + S-adenosyl-L-homocysteine + H(+)

Left side:
- a guanosine in 21S rRNA: GENERIC:11907; reactive part GMP residue (CHEBI:74269)
- S-adenosyl-L-methionine [S-adenosyl-L-methionine zwitterion]: CHEBI:59789; formula C15H23N6O5S, charge 1; SMILES C[S+](CC[C@H]([NH3+])C(=O)[O-])C[C@H]1O[C@@H](n2cnc3c(N)ncnc32)[C@H](O)[C@@H]1O
Right side:
- a 2'-O-methylguanosine in 21S rRNA: GENERIC:11908; reactive part 2'-O-methylguanosine 5'-phosphate residue (CHEBI:74445)
- S-adenosyl-L-homocysteine [S-adenosyl-L-homocysteine zwitterion]: CHEBI:57856; formula C14H20N6O5S, charge 0; SMILES Nc1ncnc2c1ncn2[C@@H]1O[C@H](CSCC[C@H]([NH3+])C(=O)[O-])[C@@H](O)[C@H]1O
- H(+) [hydron]: CHEBI:15378; formula H, charge 1; SMILES [H+]
Reaction SMILES (left to right): *O[C@H]1[C@@H](O)[C@H](N2C=NC3=C2N=C(N)NC3=O)O[C@@H]1COP(*)(=O)[O-].C[S+](CC[C@H]([NH3+])C(=O)[O-])C[C@H]1O[C@@H](N2C=NC3=C2N=CN=C3N)[C@H](O)[C@@H]1O>>*O[C@H]1[C@@H](OC)[C@H](N2C=NC3=C2N=C(N)NC3=O)O[C@@H]1COP(*)(=O)[O-].NC1=NC=NC2=C1N=CN2[C@@H]1O[C@H](CSCC[C@H]([NH3+])C(=O)[O-])[C@@H](O)[C@H]1O.[H+]
Status: approved, chemically balanced.
Gene Ontology function: GO:0062105 RNA 2'-O-methyltransferase activity
Specific form of: a ribonucleotide in rRNA + S-adenosyl-L-methionine = a 2'-O-methylribonucleotide in rRNA + S-adenosyl-L-homocysteine + H(+) (RHEA:48628)
General form of 1 reaction(s):
- guanosine(2270) in 21S rRNA + S-adenosyl-L-methionine = 2'-O-methylguanosine(2270) in 21S rRNA + S-adenosyl-L-homocysteine + H(+) (RHEA:47768)

Enzymes curated in Swiss-Prot (2 proteins, 2 organisms):
- Lachancea kluyveri (strain ATCC 58438 / CBS 3082 / BCRC 21498 / NBRC 1685 / JCM 7257 / NCYC 543 / NRRL Y-12651) (Yeast) (Saccharomyces kluyveri): MRM1, rRNA methyltransferase 1, mitochondrial (Q02997; by similarity)
- Schizosaccharomyces pombe (strain 972 / ATCC 24843) (Fission yeast): mrm1, rRNA methyltransferase 1, mitochondrial (O94631; by similarity)

Literature: PMID:8266080
